Pathway figure: Quantifying the Sources of the Essential Sugar Mannose♦
Paper: Quantifying the Sources of the Essential Sugar Mannose♦. J Biol Chem. 2014 Mar 7;289(10):6762-6762. PMC3945337, F1
Text mining of the figure suggests these Homo sapiens genes: MPI, PMM2, GLC1P

Caption: Mannose and glucose metabolic pathway.
